Organism: Homo sapiens
Category: Drug Action

Summary
Antihemophilic factor, human recombinant of the coagulation Factor VIII, also known as Advate, Adynovate, Helixate, Kogenate, Kovaltry, Novoeight, Recombinate, to treat hemophilia A, von Willebrand disease and Factor XIII deficiency. Antihemophilic factor, human recombinant is administered intravenously and acts to correct coagulation defects, by activating coagulation factor X and IX.

Proteins
Coagulation factor VII (F7, P08709); Tissue factor (F3, P13726); Coagulation factor IX (F9, P00740); Prothrombin (F2, P00734); Coagulation factor VIII (F8, P00451); Coagulation factor V (F5, P12259); Coagulation factor X (F10, P00742); Plasminogen (PLG, P00747)

Compounds and other labels in the diagram
Calcium

References
PMID 2157, PMID 2123300, PMID 10418180

Pathway: Antihemophilic Factor Human Recombinant Action Pathway (PW128378)